CAAX protease family protein
KEGG ortholog K07052

Functional classification:
- KEGG Orthology (KO) > Brite Hierarchies > Protein families: metabolism > Peptidases and inhibitors
- Peptidases and inhibitors > Glutamic peptidases > Family G5: prenyl protease 2 family

Genes in model organisms:
- Arabidopsis thaliana (thale cress): AT1G14270, AT2G03140, AT3G26085, AT5G60750
- Bacillus subtilis subsp. subtilis 168: ydiL, ypbD, yyaK
- Oryza sativa japonica (Japanese rice): 4341126, 4345667, 4347046, 4347152, 9270759
- Mycobacterium tuberculosis H37Rv: Rv0658c, Rv0804, Rv1140, Rv1863c
- Pseudomonas aeruginosa PAO1: PA2884, PA5132
- Synechocystis sp. PCC 6803: sll0360, sll0696, slr0959, slr1288

Cross-references:
- COG: COG1266

References:
- Albrecht-Borth V et al. A novel proteinase, SNOWY COTYLEDON4, is required for photosynthetic acclimation to higher light intensities in Arabidopsis. Plant Physiol 163:732-45 (2013) doi:10.1104/pp.113.216036
- Manolaridis I et al. Mechanism of farnesylated CAAX protein processing by the intramembrane protease Rce1. Nature 504:301-5 (2013) doi:10.1038/nature12754
